Curated chemical-gene interactions, Comparative Toxicogenomics Database
Organism: Gallus gallus

The compound results in decreased expression of mRNA:
- BCL2, EPX, H3-3A, MAP2K1, MAPK3, RAF1 (PMID 37806080)

The compound results in decreased phosphorylation of protein:
- MAP2K1, MAPK1, MAPK3, RAF1 (PMID 37806080)

The compound results in increased expression of mRNA:
- CASP3, CASP9, CYCS (PMID 37806080)

The compound results in increased expression of protein:
- BAX, CASP3 (PMID 37806080)

The compound results in decreased expression of protein:
- BCL2, EPX (PMID 37806080)

Interactions in context:
- [Tetradecanoylphorbol Acetate co-treated with the compound] results in increased expression of BAX protein (PMID 37806080)
- [Tetradecanoylphorbol Acetate co-treated with the compound] results in decreased expression of BCL2 mRNA (PMID 37806080)
- [Tetradecanoylphorbol Acetate co-treated with the compound] results in decreased expression of BCL2 protein (PMID 37806080)
- [Tetradecanoylphorbol Acetate co-treated with the compound] results in increased expression of CASP3 mRNA (PMID 37806080)
- [Tetradecanoylphorbol Acetate co-treated with the compound] results in increased expression of CASP3 protein (PMID 37806080)
- [Tetradecanoylphorbol Acetate co-treated with the compound] results in increased expression of CASP9 mRNA (PMID 37806080)
- [Tetradecanoylphorbol Acetate co-treated with the compound] results in increased expression of CYCS mRNA (PMID 37806080)
- the compound inhibits the reaction [Tetradecanoylphorbol Acetate results in increased expression of EPX mRNA] (PMID 37806080)
- the compound inhibits the reaction [Tetradecanoylphorbol Acetate results in increased expression of EPX protein] (PMID 37806080)
- benzyloxycarbonyl-valyl-alanyl-aspartic acid inhibits the reaction [the compound inhibits the reaction [Tetradecanoylphorbol Acetate results in increased expression of EPX mRNA]] (PMID 37806080)
- benzyloxycarbonyl-valyl-alanyl-aspartic acid inhibits the reaction [the compound inhibits the reaction [Tetradecanoylphorbol Acetate results in increased expression of EPX protein]] (PMID 37806080)
- benzyloxycarbonyl-valyl-alanyl-aspartic acid inhibits the reaction [the compound results in decreased expression of EPX mRNA] (PMID 37806080)
- benzyloxycarbonyl-valyl-alanyl-aspartic acid inhibits the reaction [the compound results in decreased expression of EPX protein] (PMID 37806080)
- the compound inhibits the reaction [Tetradecanoylphorbol Acetate results in increased expression of H3-3A mRNA] (PMID 37806080)
- benzyloxycarbonyl-valyl-alanyl-aspartic acid inhibits the reaction [the compound inhibits the reaction [Tetradecanoylphorbol Acetate results in increased expression of H3-3A mRNA]] (PMID 37806080)
- benzyloxycarbonyl-valyl-alanyl-aspartic acid inhibits the reaction [the compound results in decreased expression of H3-3A mRNA] (PMID 37806080)
- the compound inhibits the reaction [Tetradecanoylphorbol Acetate results in increased expression of MAP2K1 mRNA] (PMID 37806080)
- the compound inhibits the reaction [Tetradecanoylphorbol Acetate results in increased phosphorylation of MAP2K1 protein] (PMID 37806080)
- the compound inhibits the reaction [Tetradecanoylphorbol Acetate results in increased phosphorylation of MAPK1 protein] (PMID 37806080)
- the compound inhibits the reaction [Tetradecanoylphorbol Acetate results in increased expression of MAPK3 mRNA] (PMID 37806080)
- the compound inhibits the reaction [Tetradecanoylphorbol Acetate results in increased phosphorylation of MAPK3 protein] (PMID 37806080)
- the compound inhibits the reaction [Tetradecanoylphorbol Acetate results in increased expression of RAF1 mRNA] (PMID 37806080)
- the compound inhibits the reaction [Tetradecanoylphorbol Acetate results in increased phosphorylation of RAF1 protein] (PMID 37806080)

Effects on cell and tissue processes:
- the compound results in decreased cellular metabolic process, in Neutrophils, Cells, Cultured (PMID 37806080)
- the compound affects the reaction [Tetradecanoylphorbol Acetate results in increased neutrophil extracellular trap], in Neutrophils (PMID 37806080)
- the compound results in decreased neutrophil extracellular trap, in Neutrophils (PMID 37806080)
- benzyloxycarbonyl-valyl-alanyl-aspartic acid affects the reaction [the compound affects the reaction [Tetradecanoylphorbol Acetate results in increased neutrophil extracellular trap]], in Neutrophils (PMID 37806080)
- benzyloxycarbonyl-valyl-alanyl-aspartic acid inhibits the reaction [the compound results in decreased neutrophil extracellular trap], in Neutrophils (PMID 37806080)
- the compound inhibits the reaction [[Tetradecanoylphorbol Acetate affects reactive oxygen species metabolic process] which results in increased abundance of Reactive Oxygen Species], in Neutrophils (PMID 37806080)

Compound: Acrolein (MeSH D000171)
